A compound

[Properties]
Formula: C20H26O6
Exact mass: 362.1729
Mol weight: 362.42

[Reactions]
Gibberellin A37 open lactone <=> this compound (R06325)
this compound <=> Gibberellin A4 + CO2 (R06327)
Gibberellin A24 + 2-Oxoglutarate + Oxygen <=> this compound + Succinate + CO2 (R06335)

[Pathways]
Diterpenoid biosynthesis (map00904)
Metabolic pathways (map01100)
Biosynthesis of secondary metabolites (map01110)

[Modules]
Gibberellin A1 biosynthesis, GGPP => GA1 (M00929)

[Classification]
Lipids > PR  Prenol lipids > PR01 Isoprenoids > PR0104 C20 isoprenoids (diterpenes) > PR010417 Gibberellins
Phytochemical compounds > Terpenoids > Diterpenoids (C20) > Gibberellins

The compound described above: Gibberellin A36
KEGG compound C11862

[Cross-references]
CAS: 38076-57-2
PubChem: 14024
LIPIDMAPS: LMPR0104170019
KNApSAcK: C00000036
NIKKAJI: J4.768F
